Reaction: H+ + NADPH + O2 + 6-Deoxocathasterone <-> H2O + NADP+ + 6-Deoxoteasterone (SABIO-RK)

Arabidopsis thaliana: 22alpha-hydroxysteroid 23-monooxygenase (EC 1.14.14.147), CYP90D1 (Q94IA6). Source: C-23 hydroxylation by Arabidopsis CYP90C1 and CYP90D1 reveals a novel shortcut in brassinosteroid biosynthesis (PMID 17138693).
  - 6-Deoxocathasterone + NADPH + H+ + O2 => 6-Deoxoteasterone + NADP+ + H2O
Arabidopsis thaliana: 22alpha-hydroxysteroid 23-monooxygenase (EC 1.14.14.147), CYP90C1 (Q9M066). Source: C-23 hydroxylation by Arabidopsis CYP90C1 and CYP90D1 reveals a novel shortcut in brassinosteroid biosynthesis (PMID 17138693).
  - NADPH + H+ + 6-Deoxocathasterone + O2 => H2O + 6-Deoxoteasterone + NADP+